Reaction: 2-Dehydropantoate + 3-APADPH <-> (R)-Pantoate + 3-APADP+ (SABIO-RK)

Escherichia coli: 2-dehydropantoate 2-reductase (EC 1.1.1.169), panE (P0A9J4). Source: Substrate specificity and kinetic isotope effect analysis of the Eschericia coli ketopantoate reductase (PMID 14503879).
  - 3-APADPH + 2-Dehydropantoate => (R)-Pantoate + 3-APADP+; rate law Michaelis-Menten; pH 7.5, 25 °C; Km(3-APADPH) 7.8e-06 ± 5e-07 M, concentration(2-Dehydropantoate) 0.001 M